2,6-xylenol
Rattus norvegicus, Comparative Toxicogenomics Database, MeSH C036531

Interactions in context:
- 2,6-xylenol results in increased activity of [GABRG2 binds to GABRA1 binds to GABRB2] (PMID 11399263)
